Receptor: Cdh2
Organism: Mus musculus
Protein name: Cadherin-2

Ligands in cell-cell communication lists:
Cdh1 (Cadherin-1): listed by Cain 2020, LIANA mouse consensus, NicheNet v1, Skelly 2018; predicted
Cdh2 (Cadherin-2): listed by Baccin 2020, CellChatDB v2, ConnectomeDB2025, NicheNet v1; CDH signalling; cell-cell contact; KEGG: mmu04514; inferred from the human pair; membrane ligand; curators' verdict: correct; PMID 12095980
Ncan (Neurocan core protein): listed by Cain 2020, LIANA mouse consensus, Skelly 2018
A0A0R4IZW5: listed by OmniPath ligrecextra; PMID 32196115
A0A0R4IZX5: listed by OmniPath ligrecextra; PMID 32196115
Cdh4 (Cadherin-4): listed by ConnectomeDB2025; PMID 10662782
Klrg1 (Killer cell lectin-like receptor subfamily G member 1): listed by ConnectomeDB2025; PMID 16461340, 19855082
Ptprc (Receptor-type tyrosine-protein phosphatase C): listed by NicheNet v1; predicted
Wnt3 (Proto-oncogene Wnt-3): listed by NicheNet v1; predicted
Wnt3a (Protein Wnt-3a): listed by NicheNet v1; predicted